A glycan

Properties:
- Mass: 1705.6 (Asn)
- Composition: (GlcNAc)6 (Man)3 (Asn)1

Name of this glycan: (GlcNAc)6 (Man)3 (Asn)1
KEGG glycan G04882

Cross-references:
- CCSD
- GlyTouCan: G99927HL
- JCGGDB: JCGG-STR025488
